CHST2 (Homo sapiens): relations recorded in Comparative Toxicogenomics Database
Pathway Commons computed the links between genes from records about chemicals. Many just mean that two genes share a chemical or a treatment in the cited papers.

CHST2 has its expression controlled by INS [PMID 28628672]; NOG [PMID 27188386]; TGFB1 [PMID 30165855].
CHST2 is affected by 17beta-estradiol [PMID 30165855]; 17beta-hydroxy-5alpha-androstan-3-one [PMID 29581250]; 3-isobutyl-1-methyl-7H-xanthine [PMID 28628672]; Delta(9)-tetrahydrocannabinol [PMID 32103029]; N(alpha)-methyl-L-tryptophan [PMID 31054353]; S-(1,2-dichlorovinyl)-L-cysteine [PMID 35811015]; aflatoxin B1 [PMID 27153756]; aldehyde [PMID 25014914]; benzo[a]pyrene [PMID 27901495]; benzo[a]pyrene diol epoxide I [PMID 20382639]; bisphenol A [PMID 28628672, 31601247]; bortezomib [PMID 20977926]; butanal [PMID 26079696]; carbamazepine [PMID 25979313]; cobalt dichloride [PMID 19320972]; dexamethasone [PMID 28628672]; diazinon [PMID 22964155]; dorsomorphin [PMID 27188386]; doxorubicin [PMID 29803840]; entinostat [PMID 27188386]; ethanol [PMID 28986285, 30319688]; ethyl methanesulfonate [PMID 23649840]; fulvestrant [PMID 31601247]; hydroquinone [PMID 31256213]; indometacin [PMID 28628672].
CHST2 is affected by lipopolysaccharide [PMID 35811015]; methyl methanesulfonate [PMID 23649840]; methylmercury chloride [PMID 28001369]; mono(2-ethylhexyl) phthalate [PMID 36695872]; paracetamol [PMID 22230336]; pentanal [PMID 26079696]; potassium chromate [PMID 22714537]; propanal [PMID 26079696]; silicon dioxide [PMID 25351596, 25895662]; sulforaphane [PMID 31838189]; tert-butyl hydroperoxide [PMID 15336504]; valproic acid [PMID 23179753, 23527032, 24935251, 25979313, 26272509, 27188386 and 2 more].